Pkp2 (MGI:MGI:1914701)
Organism: Mus musculus
Type: Gene Ontology causal activity model

Annotated activities:
- Pkp2 acts causally upstream of or within cell-cell adhesion [mutant phenotype: PMID 15479741]
- Pkp2 acts causally upstream of or within heart development (results in development of heart atrium) [mutant phenotype: PMID 15479741]
- Pkp2 acts causally upstream of or within heart development (results in development of primitive ventricle) [mutant phenotype: PMID 15479741]
- Pkp2 has protein binding; input Ctnnb1; occurs in heart [physical interaction: PMID 17535849]
Other statements:
- Pkp2 (located in cell-cell junction (part of heart; part of cardiac muscle cell)) [direct assay: PMID 21296051]
- Pkp2 (located in desmosome (part of epidermis)) [direct assay: PMID 22274697]
- Pkp2 (located in desmosome (part of mouse)) [direct assay: PMID 9864371]
- Pkp2 (located in intercalated disc (part of heart; part of cardiac muscle cell)) [direct assay: PMID 17535849]
- cell-cell junction (part of heart) [mutant phenotype: PMID 15479741]